Text mining of the figure suggests these Homo sapiens genes: SIGIRR, MYD88, NLRX1, NOD2, NOD1, MAVS, CGAS, IRAK1, TRAF6, TRAF3, CARD8, IRF3, TBK1, TANK, IRF7, CASP1, IL16

Caption: MAMP/PAMP sensing pathways in the intestine. Several PRRs are involved in sensing MAMPs/DAMPs in the intestine: TLRs, RLRs and NLRs. MAMPs/PAMPs are sensed either extracellularly by TLR1/2/4/5/6, or intracellularly by the endosomal TLRs 3/7/8/9 and cytosolic NLRs, RLRs or the cGAS/STING pathway. The receptors (red) signal via adapter proteins (magenta) and further downstream signal components (yellow) to the final players of the respective pathway (green), leading to gene expression or activation of effector molecules. Ligand binding to the extracellular TLRs and the endosomal TLRs 7,8,9 induces signaling via the adapter MyD88, leading to the recruitment and complex formation of IRAK-1/2/4 with TRAF6, TRAF3, IRAK1, IKKα, osteopontin and IRF7. Upon phosphorylation, IRF7 is activated and translocates into the nucleus to induce transcription of type I and III IFN genes. MyD88 signaling can be inhibited by the receptor SIGIRR. In addition, MyD88 leads to the formation of a complex comprising IRAK-1/2/4, TRAF6 and TAK1, which activates the IKK-complex (comprised of IKKα, IKKβ and NEMO), triggering degradation of IκB and allowing NF-κB to translocate into the nucleus to induce the transcription of proinflammatory genes. The cytosolic sensor cGAS signals via the adapter STING, which forms a complex with TBK1 and IRF3. TBK1 phosphorylates and thereby activates IRF3, leading to the transcription of type I and III IFN genes in the nucleus. RLRs, such as RIG-I and MDA5, employ MAVS as signaling adapter, which triggers the formation of a signaling complex containing TRAF3, IKKε, TANK, NEMO, TBK1 and IRF3/7. Subsequent phosphorylation of IRF3/7 leads to the transcription of type I and III IFN genes. The same complex is induced by TRIF signaling upon ligand binding to TLR3. The signaling adapter MAVS can be inhibited by the NLR family member NLRX1, which plays a modulating role. The other members of the NLR family activate different downstream signaling cascades. NOD2 can employ the RLR adapter MAVS, leading to type I and III IFN gene transcription or signal via the aforementioned IKK-complex, leading to NF-κB dependent production of proinflammatory cytokines. In contrast to the other nucleic acid sensors, NLRPs do not sense pathogen-derived nucleic acids directly, but employ DHX helicases (NRLP6: DHX15, NLRP9b: DHX9). NLRP signaling requires the adapter protein ASC. Activation of the NLRP pathway leads to the formation of a complex containing ASC, CARD8 and pro-Casp1, resulting in auto-activation of pro-Casp1 into the proteolytically active Casp1. In contrast to the other pathways mentioned, NLRP signaling does not lead to the activation of transcription factors, but to the maturation of the cytokines IL-1β and IL-18 by Casp1 mediated cleavage. Used abbreviations in alphabetical order: ASC—apoptosis-associated speck-like protein containing CARD; CARD—caspase activation and recruitment domain; cGAS—cyclic GMP-AMP synthase; DHX—DEAH-box; IKK—IκB kinase; IRAK—interleukin-1 receptor-associated kinase; IRF—interferon regulatory factor; IκB—nuclear factor of kappa light chain enhancer of activated B-cells inhibitor; MAMP/PAMP—microbial or pathogen-associated molecular pattern; MAVS—mitochondrial antiviral-signaling protein; MDA5—melanoma differentiation-associated gene 5; NEMO—NF-κB essential modulator; NF-κB—nuclear factor of kappa light chain enhancer of activated B-cells; NLR—Nod-like receptor; NLRP—pyrin domain (PYD)-containing subfamily of NLRs; NLRX1—NLR family member X1; NOD—nucleotide-binding oligomerization domain-containing protein; Casp1—Caspase 1; RIG-I—retinoic acid-inducible gene I; RLR—RIG-I like receptor; SIGIRR—single immunoglobulin IL-1R-related molecule; STING—stimulator of interferon genes; TAK1—transforming growth factor β-activated kinase 1; TANK—TRAF family member-associated NF-κB activator; TBK1—TANK-binding kinase 1; TLR—Toll like receptor; TRAF—tumor necrosis factor receptor-associated factor.
Paper: Enteric Virome Sensing—Its Role in Intestinal Homeostasis and Immunity. Rebecca N. Metzger, et al. Viruses. 2018 Apr;10(4):146. PMC5923440, Figure 1
Pathway figure: MAMP/PAMP sensing pathways in the intestine
